A biochemical reaction

[Equation]
4,4-Dimethyl-5alpha-cholest-7-en-3beta-ol + 3 NADPH + 3 H+ + 3 Oxygen <=> 3beta-Hydroxy-4beta-methyl-5alpha-cholest-7-ene-4alpha-carboxylate + 3 NADP+ + 4 H2O

This reaction is 4,4-dimethyl-5alpha-cholest-7-en-3beta-ol,NADPH:oxygen oxidoreductase (hydroxylating).
KEGG reaction R10058

[Enzymes]
* 1.14.99.17 Transferred to (EC 1.14.13.72)

[Orthologs]
* methylsterol monooxygenase (MESO1, ERG25, K07750): human FAXDC2, MSMO1; budding yeast ERG25
* plant 4,4-dimethylsterol C-4alpha-methyl-monooxygenase (SMO1, K14423): Arabidopsis SMO1-1, AT4G22755, SMO1-2
* plant 4alpha-monomethylsterol monooxygenase (SMO2, K14424): Arabidopsis SMO2-1, SMO2-2

[Comment]
* three-step reaction (see
* R05736+R05737+R05738
* )
* see
* R10057
* (NADH)
